Oxalate degradation in Rhodopseudomonas palustris (strain BisA53)

Class: Metabolic intermediate degradation

Sub-pathway: CO(2) and formate from oxalate
Step 1 of 2: Formyl-CoA:oxalate CoA-transferase, gene frc (RPE_1958), UniProt Q07Q82, EC 2.8.3.16
  formyl-CoA + oxalate = oxalyl-CoA + formate [RHEA:16545]
  Function: Involved in the catabolism of oxalate and in the adapatation to low pH via the induction of the oxalate-dependent acid tolerance response (ATR). Catalyzes the transfer of the CoA moiety from formyl-CoA to oxalate (By similarity).
  Evidence for the pathway: by sequence model
